MNXR170673: reaction in the MetaNetX namespace

Reaction: apo--[retinol-binding protein] + all-trans-retinyl hexadecanoate + 2-hexadecanoyl-sn-glycero-3-phosphocholine = all-trans-retinol--[retinol-binding protein] + 1,2-dihexadecanoyl-sn-glycero-3-phosphocholine
Not balanced or not checked.
Compounds:
- apo--[retinol-binding protein] (MNXM1090890; rheaG:14426)
- all-trans-retinyl hexadecanoate (MNXM1137721; chebi:17616), C36H60O2, charge 0, SMILES CCCCCCCCCCCCCCCC(=O)OC/C=C(C)/C=C/C=C(C)/C=C/C1=C(C)CCCC1(C)C
- 2-hexadecanoyl-sn-glycero-3-phosphocholine (MNXM481111; chebi:76078), C24H50NO7P, charge 0, SMILES CCCCCCCCCCCCCCCC(=O)O[C@H](CO)COP(=O)([O-])OCC[N+](C)(C)C
- all-trans-retinol--[retinol-binding protein] (MNXM1090891; rheaG:14428)
- 1,2-dihexadecanoyl-sn-glycero-3-phosphocholine (MNXM32122; chebi:72999), C40H80NO8P, charge 0, SMILES CCCCCCCCCCCCCCCC(=O)OC[C@H](COP(=O)([O-])OCC[N+](C)(C)C)OC(=O)CCCCCCCCCCCCCCC

The same reaction in each source database:
- Rhea 56244: all-trans-retinol--[retinol-binding protein] + 1,2-dihexadecanoyl-sn-glycero-3-phosphocholine = apo--[retinol-binding protein] + all-trans-retinyl hexadecanoate + 2-hexadecanoyl-sn-glycero-3-phosphocholine
